Target: MASP2
Organism: Homo sapiens
Identifier: O00187
Protein name: Mannan-binding lectin serine protease 2

Regulation collected from pathway and interaction resources:
- MBL2 (Mannose-binding protein C) activates MASP2 [HINT, HPRD, IntAct, SIGNOR, Wang; PMID 11290788, 36100602, 10878362, 15117939, 22607836, 27104295, 9087411]
- SERPING1 (Plasma protease C1 inhibitor) inhibits MASP2 [HINT, HPRD, IntAct, KEGG-MEDICUS; PMID 10946292, 25359215, 28742139]
- FCN2 (Ficolin-2) activates MASP2 [HPRD, SIGNOR; PMID 12421953, 17204478]
- FCN3 (Ficolin-3) activates MASP2 [SIGNOR; PMID 17204478]
- SMARCA4 (SWI/SNF-related matrix-associated actin-dependent regulator of chromatin subfamily A member 4) regulates transcription of MASP2 [PAZAR; PMID 19505939]
- STAT3 (Signal transducer and activator of transcription 3) induces transcription of MASP2 [ExTRI, GEREDB, NTNU.Curated; PMID 17971300]
- Binding partners, no direction known: MASP2 [HINT, HPRD, IntAct; PMID 15117939, 22511776, 27599733, 35483450, 36100602, 11290788]

Intercellular roles and location: ecm, ecm regulator, extracellular, secreted
SIGNOR pathways: Complement Signaling